Pathway figure: Proposed models of CST1 participating in the signaling pathways.Notes: CST1 was involved in GSK3, AKT, and IL-6 pathways
Paper: Research progress of cystatin SN in cancer. Yanfang Liu, et al. Onco Targets Ther. 2019;12:3411-3419. PMC6508148, F3
Candidate Homo sapiens genes, from OCR of the figure and alias matching: GSK3B, CST1, CAT

Caption: Proposed models of CST1 participating in the signaling pathways.Notes: CST1 was involved in GSK3, AKT, and IL-6 pathways. CST1 knockdown increased phosphorylation of GSK3, leading to induction of glycogen accumulation associated with cellular senescence and inhibition of tumor proliferation. CST1 knockdown reduced phosphorylation of AKT and inhibited cancer cell proliferation. CST1 knockdown led to IL-6 accumulation and regulated cell growth and proliferation (A). CST1 was involved in Wnt pathway as a target of TCF and contributed to cell proliferation (B).
